Class: enzyme

Members:
- tousled like kinase 1: TLK1 (tousled like kinase 1)
- tousled like kinase 2: TLK2 (tousled like kinase 2)

Target family: Tousled-like kinase (TLK) family